VIK1 (SGD:S000006174)
GO-CAM causal activity model. Organism: Saccharomyces cerevisiae S288C.

Annotated activities:
- VIK1 has microtubule binding [direct assay: PMID 22734002]
- VIK1 acts in mitotic sister chromatid cohesion [genetic interaction: PMID 14742714]
- VIK1 acts causally upstream of or within ERAD pathway [mutant phenotype: PMID 39841550]
- VIK1 acts in microtubule-based process [mutant phenotype: PMID 10087265]
Other statements:
- VIK1 (located in spindle pole body) [direct assay: PMID 11729143]
- VIK1 (part of kinesin complex) [direct assay: PMID 10087265]